Organism: Arabidopsis thaliana
Source: PlantGSEA

Genes (17):
DPE2, MIR169a, MIR169b, MIR169c, MIR169d, MIR169e, MIR169f, MIR169g, MIR169h, MIR169i, MIR169j, MIR169k, MIR169l, MIR169m, MIR169n, TAF12, TBL37

Gene list: BREAKFIELD_ADJUSTED_XXX-MIR169AX1
Predicted and Adjusted targets of ath-miR169a-star according to Breakfield et al., Genome Research 2011.
Collection: other
